Reaction: 1,2-Diacyl-sn-glycerol(16:1(9Z)/20:5(5Z,8Z,11Z,14Z,17Z)) + Phosphatidylethanolamine (18:0/18:1(9Z)) = Triacylglycerol (16:1(9Z)/20:5(5Z,8Z,11Z,14Z,17Z)/18:1(9Z)) + 1-octadecanoyl-sn-glycero-3-phosphoethanolamine
Not balanced or not checked.
Compounds:
- 1,2-Diacyl-sn-glycerol(16:1(9Z)/20:5(5Z,8Z,11Z,14Z,17Z)) (MNXM1091529; biggM:12dgr1619Z205n3)
- Phosphatidylethanolamine (18:0/18:1(9Z)) (MNXM146442; biggM:pe1801819Z)
- Triacylglycerol (16:1(9Z)/20:5(5Z,8Z,11Z,14Z,17Z)/18:1(9Z)) (MNXM1094206; biggM:tag1619Z205n31819Z)
- 1-octadecanoyl-sn-glycero-3-phosphoethanolamine (MNXM722840; chebi:75036), C23H48NO7P, charge 0, SMILES CCCCCCCCCCCCCCCCCC(=O)OC[C@@H](O)COP(=O)([O-])OCC[NH3+]

The same reaction in each source database:
- BiGG: 1-Acyl-sn-glycero-3-phosphoethanolamine (n-C18:0) + Triacylglycerol (16:1(9Z)/20:5(5Z,8Z,11Z,14Z,17Z)/18:1(9Z)) = Phosphatidylethanolamine (18:0/18:1(9Z)) + 1,2-Diacyl-sn-glycerol(16:1(9Z)/20:5(5Z,8Z,11Z,14Z,17Z))

Names: Phospholipid: diacylglycerol acyltransferase (16:1(9Z)/20:5(5Z,8Z,11Z,14Z,17Z)/18:1(9Z))

Source identifiers: BiGG PLDAGAT_HDE_EPA_OLE_PE_12_c
MetaNetX MNXR161334
